2,2'-dihydroxybiphenyl degradation (MetaCyc pathway)

15 reactions in ModelSEED biochemistry, ordered through shared intermediates.

1. NADH + O2 + H+ + 2,2'-Dihydroxybiphenyl => H2O + NAD + 2,2',3-Trihydroxybiphenyl
  2,2'-dihydroxybiphenyl-3-monooxygenase, rxn23423; EC 1.14.13.44
2. O2 + 2,2',3-Trihydroxybiphenyl => H+ + 2-Hydroxy-6-oxo-6-(2-hydroxyphenyl)-hexa-2,4-dienoate
  R05411, rxn03711; EC 1.13.11.-
3. H2O + 2-Hydroxy-6-oxo-6-(2-hydroxyphenyl)-hexa-2,4-dienoate => H+ + SALC + 2-keto-4-pentenoate
  R608-RXN.c, rxn20768; EC 3.7.1.8; dG'0 -16.7 +/- 0.6 kcal/mol (eQuilibrator)
4. H+ + (2Z)-5-oxohex-2-enedioate => CO2 + 2-keto-4-pentenoate
  4-oxalocrotonate carboxy-lyase, rxn18926; EC 4.1.1.77
5. O2 + Pyrogallol => 2 H+ + (2Z)-5-oxohex-2-enedioate
  pyrogallol 1,2-dioxygenase, rxn20645; EC 1.13.11.35
6. (2Z)-5-oxohex-2-enedioate <=> 2-Hydroxymuconate
  4-oxalocrotonate tautomerase, rxn24985; EC 5.3.2.-; dG'0 3.9 +/- 0.2 kcal/mol (eQuilibrator)
7. (2Z,4E)-2-hydroxyhexa-2,4-dienedioate <=> (3E)-2-oxohex-3-enedioate
  RXN-13120.c, rxn23401; dG'0 -3.9 +/- 0.2 kcal/mol (eQuilibrator)
8. H+ + (3E)-2-oxohex-3-enedioate => CO2 + (2Z)-2-hydroxypenta-2,4-dienoate
  unnamed reaction, rxn48231
9. NADH + O2 + H+ + 2,2',3-Trihydroxybiphenyl => H2O + NAD + 2,2',3,3'-tetrahydroxybiphenyl
  trihydroybiphenyl 3'-monooxygenase, rxn23438; EC 1.14.13.-
10. O2 + 2,2',3,3'-tetrahydroxybiphenyl => H+ + 2-hydroxy-6-oxo-6-(2,3-dihydroxyphenyl)-hexa-2,4-dienoate
  2,2',3,3'-tetrahydroxybiphenyl dioxygenase, rxn23439; EC 1.13.11.-
11. H2O + 2-hydroxy-6-oxo-6-(2,3-dihydroxyphenyl)-hexa-2,4-dienoate => H+ + 2,3-Dihydroxybenzoate + 2-keto-4-pentenoate
  RXN-13171.c, rxn23440; EC 3.7.1.8; dG'0 -16.7 +/- 0.6 kcal/mol (eQuilibrator)
12. NADH + O2 + 2 H+ + 2,3-Dihydroxybenzoate => H2O + NAD + CO2 + Pyrogallol
  2,3-dihydroxybenzoate hydroxylase, rxn23441; EC 1.14.13.-
13. O2 + Pyrogallol => 2 H+ + (2Z,4E)-2-hydroxyhexa-2,4-dienedioate
  unnamed reaction, rxn40664; EC 1.13.11.35
14. H2O + 2-hydroxy-6-oxo-6-(2,3-dihydroxyphenyl)-hexa-2,4-dienoate => H+ + 2,3-Dihydroxybenzoate + (2Z)-2-hydroxypenta-2,4-dienoate
  unnamed reaction, rxn41458; EC 3.7.1.8; dG'0 -12.2 +/- 0.6 kcal/mol (eQuilibrator)
15. H2O + 2-Hydroxy-6-oxo-6-(2-hydroxyphenyl)-hexa-2,4-dienoate => H+ + SALC + (2Z)-2-hydroxypenta-2,4-dienoate
  unnamed reaction, rxn43673; dG'0 -12.2 +/- 0.6 kcal/mol (eQuilibrator)

Classes: Aromatic Compound Degradation; Degradation/Utilization/Assimilation